A KEGG ortholog group

Pathways
- Ras signaling pathway (map04014)
- Chemokine signaling pathway (map04062)
- Hormone signaling (map04081)
- Neuroactive ligand signaling (map04082)
- PI3K-Akt signaling pathway (map04151)
- Apelin signaling pathway (map04371)
- Circadian entrainment (map04713)
- Retrograde endocannabinoid signaling (map04723)
- Glutamatergic synapse (map04724)
- Cholinergic synapse (map04725)
- Serotonergic synapse (map04726)
- GABAergic synapse (map04727)
- Dopaminergic synapse (map04728)
- map04900 (map04900)
- Relaxin signaling pathway (map04926)
- Morphine addiction (map05032)
- Alcoholism (map05034)
- Human cytomegalovirus infection (map05163)
- Kaposi sarcoma-associated herpesvirus infection (map05167)
- Human immunodeficiency virus 1 infection (map05170)
- Pathways in cancer (map05200)

Functional classification
- KEGG Orthology (KO) > Brite Hierarchies > Protein families: signaling and cellular processes > GTP-binding proteins
- GTP-binding proteins > Heterotrimeric G-proteins > Gamma Subunits > Gamma [OT]

The ortholog described above: guanine nucleotide-binding protein G(I)/G(S)/G(O) subunit gamma-T2
KEGG ortholog K04549
Symbol: GNGT2

Genes in model organisms
- Homo sapiens (human): GNGT2
- Mus musculus (house mouse): Gngt2
- Rattus norvegicus (rat): Gngt2
- Danio rerio (zebrafish): gngt2a, gngt2b

References
- Williams CJ et al. G protein gene expression during mouse oocyte growth and maturation, and preimplantation embryo development. PMID:8858601
